Ortholog: Rho GTPase-activating protein 36
KEGG ortholog K20648
Symbol: ARHGAP36

Functional classification
- KEGG Orthology (KO) > Brite Hierarchies > Protein families: genetic information processing > Membrane trafficking
- Membrane trafficking > Others > Rho GTPase associated proteins > Rho GTPase-activating proteins

Genes in model organisms
- Homo sapiens (human): ARHGAP36
- Mus musculus (house mouse): Arhgap36
- Rattus norvegicus (rat): Arhgap36

Cross-references
- GO: 0005096

References
- Rack PG et al. Arhgap36-dependent activation of Gli transcription factors. Proc Natl Acad Sci U S A 111:11061-6 (2014) PMID:25024229
